lankamycin biosynthetic gene cluster from Streptomyces rochei (MIBiG BGC0000085)

Organism: Streptomyces rochei (NCBI taxon 1928)
Biosynthetic class: PKS
Locus: AB088224.2, positions 43059-111152
Annotation: completeness unknown, quality questionable.

Compounds
- lankamycin: C42H72O16, 832.4820 Da; SMILES [H][C@@]1(OC(=O)[C@H](C)[C@@H](O[C@H]2C[C@@](C)(OC)[C@H](OC(C)=O)[C@H](C)O2)[C@H](C)[C@@H](O[C@@H]2O[C@H](C)C[C@H](OC)[C@H]2O)[C@@H](C)C[C@](C)(O)C(=O)[C@H](C)[C@@H](OC(C)=O)[C@H]1C)[C@@H](C)[C@H](C)O; bioactivity: antibacterial, cytotoxic; database ids npatlas:NPA08120, pubchem:122781

Genes, in cluster order
- lkmD (BAC76482.1): putative NDP-hexose 4,6-dehydratase. predicted role: biosynthetic, additional; domain order NAD_binding_4
- lkmE (BAC76483.1): putative thioesterase. predicted role: biosynthetic, additional; domain order Thioesterase
- lkmF (BAC76484.1): P450 hydroxylase LkmF. predicted role: biosynthetic, additional; domains p450
- lkmBIII (BAC76485.2): putative NDP-4-keto-2,6-dideoxyhexose 3-C-methyltransferase
- lkmG (BAC76486.1): putative NDP-hexose 3-O-methyltransferase. predicted role: biosynthetic, additional; domain order oMT
- lkmBII (BAC76487.1): putative NDP-4-keto-2,6-dideoxyhexose 2,3-enoyl reductase. predicted role: biosynthetic, additional
- lkmH (BAC76488.1): putative beta-glycosidase
- lkmI (BAC76489.1): glycosyltransferase LkmI. predicted role: biosynthetic, additional; domains MGT
- lkmCII (BAC76490.1): putative NDP-4-keto-6-deoxyhexose 3,4-isomerase. predicted role: biosynthetic, additional; domains p450
- lkmAIII (BAC76491.1): lankamycin synthase LkmAIII. predicted role: biosynthetic; domain order PKS_Docking_Nterm - PKS_KS(Modular-KS) - PKS_AT - PKS_KR - PKS_PP - PKS_KS(Modular-KS) - PKS_AT - PKS_KR - PKS_PP - Thioesterase
- lkmAII (BAC76492.1): lankamycin synthase LkmAII. predicted role: biosynthetic; domain order PKS_Docking_Nterm - PKS_KS(Modular-KS) - PKS_AT - PKS_KR - ACP - PKS_KS(Modular-KS) - PKS_AT - PKS_DH - PKS_ER - PKS_KR - PKS_PP - PKS_Docking_Cterm
- lkmAI (BAC76493.1): lankamycin synthase LkmAI. predicted role: biosynthetic; domain order PKS_AT - PKS_PP - PKS_KS(Modular-KS) - PKS_AT - PKS_DHt - PKS_KR - ACP - PKS_KS(Modular-KS) - PKS_AT - PKS_KR - ACP
- lkmJ (BAC76494.2): putative O-acyltransferase. predicted role: biosynthetic, additional
- lkmK (BAC76495.1): P450 hydroxylase LkmK. predicted role: biosynthetic, additional; domains p450
- lkmCIV (BAC76496.1): putative NDP-6-deoxyhexose 3,4-dehydratase. predicted role: biosynthetic, additional; domain order Aminotran_1_2
- lkmCV (BAC76497.1): putative NDP-4,6-dideoxyhexose 3,4-enoyl reductase
- lkmL (BAC76498.1): glycosyltransferase LkmL. predicted role: biosynthetic, additional; domains MGT
- lkmBIV (BAC76499.1): putative NDP-3-methyl-4-keto-2,6-dideoxyhexose 4-ketoreductase. predicted role: biosynthetic, additional; domains RmlD_sub_bind
- lkmCVI (BAC76500.2): putative NDP-3-keto-6-deoxyhexose 3-ketoreductase. predicted role: biosynthetic, additional
- lkmM (BAC76501.1): putative glycosyltransferase. predicted role: biosynthetic, additional; domains MGT
- lkmN (BAC76502.1): putative ABC transporter protein. predicted role: transport
- lkmO (BAC76503.1): putative NDP-hexose 3-O-methyltransferase
- lkmBVII (BAC76504.1): putative NDP-4-keto-6-deoxyhexose 3,5-epimerase. predicted role: biosynthetic, additional; domains dTDP_sugar_isom
- lkmP (BAC76505.1): probable adenosylhomocysteinase. predicted role: biosynthetic, additional; domains 2-Hacid_dh_C
- lkmQ (BAC76506.1): probable 5,10-methylenetetrahydrofolate reductase
- lkmR (BAC76507.1): probable 5-methyltetrahydrofolate-homocysteine S-methyltransferase
- lkmS (BAC76508.1): putative glucose kinase. predicted role: biosynthetic, additional
- lkmT (BAC76509.1): probable S-adenosylmethionine synthetase
- lkmU (BAC76510.1): putative NDP-glucose synthase. predicted role: biosynthetic, additional; domains NTP_transf_3
- lkmBVI (BAC76511.1): putative NDP-4-keto-6-deoxyhexose 2,3-dehydratase

References: PMID 12791134, PMID 10954087, PMID 10767533, PMID 9836424